A drug group

Class
* Antibacterial
* DG01710  beta-Lactam antibiotic
* DG01714  Cephalosporin skeleton group
* DG01488  Cephem
* DG01775  Second-generation cephalosporin

This drug group is Cefmetazole.
KEGG drug group DG00565

Members
* D00910  Cefmetazole (USP/INN)
* D00911  Cefmetazole sodium (JP18/USP)  <JP>

Comment
* ATC code: J01DC09
